Organism: Homo sapiens

Regulation collected from pathway and interaction resources:
1. CTNNB1 (Catenin beta-1) activates [this gene product] [SPIKE; PMID 17254970]

Intercellular roles and location: intracellular

Target: FOXO3B
Identifier: A0A2Z4LIS9
Protein name: Forkhead box protein O3B